Pathway figure: Embryonic cholesterol esterification is regulated by a cyclic AMP-dependent pathway in yolk sac membrane-derived endodermal epithelial cells
Paper: Embryonic cholesterol esterification is regulated by a cyclic AMP-dependent pathway in yolk sac membrane-derived endodermal epithelial cells. Siou-Huei Wang, et al. PLoS One. 2017;12(11):e0187560. PMC5697856, F5

Caption: AC, adenylyl cyclase; CRE, cAMP-response element; CREB1, cAMP responsive element binding protein; CREBBP, phosphorylated CREB binding protein; CEBPRE, C/EBP (CCAAT-enhancer-binding protein) response element; db-cAMP, dibutyryl-cAMP (a cAMP analog); MAM, mitochondria-associated membrane; PKA, protein kinase A; R-regulatory units, C-catalytic units. (Fig 5 was drawn by Han-Jen Lin).
